Possible Homo sapiens genes, matched automatically to the figure's text: MVK, MVD, KLHL27

Caption: Expression pattern of candidate genes from triterpenoid biosynthetic pathway in the jujube fruit during the developmental stages. The color scale from blue (low) to red (high) represents the FPKM values measured during jujube fruit development. The red marks represent synthetic genes. The black below the arrow are substrates in the triterpenoid synthesis pathway.
Paper: Metabolite and Gene Expression Analysis Underlying Temporal and Spatial Accumulation of Pentacyclic Triterpenoids in Jujube. Cuiping Wen, et al. Genes (Basel). 2022 May;13(5):823. PMC9141700, F3
Pathway figure: Metabolite and Gene Expression Analysis Underlying Temporal and Spatial Accumulation of Pentacyclic Triterpenoids in Jujube
